alternariol biosynthetic gene cluster from Aspergillus nidulans FGSC A4 (MIBiG BGC0000013)

Organism: Aspergillus nidulans FGSC A4 (NCBI taxon 227321)
Biosynthetic class: PKS
Locus: BN001304.1, positions 1119810-1127658
Annotation: completeness unknown, quality questionable.

Compounds
- alternariol: C14H10O5, 258.0528 Da; SMILES CC1=CC(=CC2=C1C3=CC(=CC(=C3C(=O)O2)O)O)O; bioactivity: Antifungal, Cytotoxicity; structure evidence: X-ray crystallography [doi:10.1042/bj0550421]; database ids npatlas:NPA020438, pubchem:5359485

Genes, in cluster order
- ANIA_07071 (CBF79143.1): polyketide synthase, putative (JCVI). predicted role: biosynthetic; domain order SAT - PKS_KS(Iterative-KS) - PKS_AT - PT - PP-binding
- ANIA_07070 (CBF79145.1): conserved hypothetical protein. predicted role: biosynthetic, additional

References: PMID 22510154, doi:10.1042/bj0550421, doi:10.5530/ijper.56.2.71, doi:10.1002/cbdv.202000043